Pathway figure: Substrate Stiffness and Stretch Regulate Profibrotic Mechanosignaling in Pulmonary Arterial Adventitial Fibroblasts
Paper: Substrate Stiffness and Stretch Regulate Profibrotic Mechanosignaling in Pulmonary Arterial Adventitial Fibroblasts. Ariel Wang, et al. Cells. 2021 May;10(5):1000. PMC8146344, F1
Possible Homo sapiens genes, matched automatically to the figure's text: FN1, IL6, SMAD2, SMAD3, ACTA2, PDE1A, HIF1A, MMP2, TIMP1, MMP9, COL1A1, COL3A1, LRP8, MST1, LATS1, LATS2, LOX

Caption: Pulmonary Arterial Adventitial Fibroblast (PAAF) mechanosignaling network with 8 input stimuli (orange ovals), 6 receptors (triangles), 34 nodes (ovals), 7 transcription factors (rectangles), 6 messenger RNAs (hexagons), and 8 phenotypic outputs (green diamonds), modified from our previous work []. Activation is shown with arrows and inhibition is shown with blunt head arrows. Blue arrows indicate non-PAAF-based experiments. Magenta nodes indicate the Phosphoinositide 3-kinase (PI3K) pathway, orange nodes indicate the Reactive Oxygen Species (ROS) pathway, purple nodes indicate the mitogen-activated protein kinase (MAPK) pathway, blue nodes indicate the calcineurin pathway, and red nodes indicate the Hippo signaling pathway.
